NDUFS7 (Homo sapiens): relations recorded in PathBank
These relations were computed from reaction records, so a cited paper may support only one of the underlying steps.

NDUFS7 catalyses a step that follows the step catalysed by GAPDH; HSD17B3; HSD3B1; LDHA; MDH1; UGDH.
NDUFS7 catalyses a step that precedes the step catalysed by GAPDH; HSD17B3; HSD3B1; MDH1; NADK; UGDH.